Text mining of the figure suggests these Homo sapiens genes: IGF1, IGF1R, PDK1, TSC1, TSC2, RHEB, RPS6KB1

Caption: Changes in the representation of IGF-Akt pathway. a shows the protein synthesis regulation related part of IGF-Akt pathway []. In this pathway representation relations of proteins are well annotated with their directionality, type of interaction, etc. b shows that during manual conversion of the canonical pathways to PPI network representation (by retrieving all PPI interactions between the fixed set of e nodes) this kind of information is lost and only undirected edges represent physical binding between proteins. Moreover, the structure of the pathway is altered by extra edges and some connections are missing. c shows the effect of the network selection which removes redundant edges but retains most of the nodes
Paper: ChainRank, a chain prioritisation method for contextualisation of biological networks. Ákos Tényi, et al. BMC Bioinformatics. 2016;17:17. PMC4700624, Fig. 2
Pathway figure: Changes in the representation of IGF-Akt pathway
